hsa-miR-4717-5p
Mus musculus, miRTarBase

Content: experimentally tested microRNA to target interactions; genes are those of the organism named

Weak evidence from HITS-CLIP聽, PMID 24038734 (1):
Tmem127
